2-Oxobutanoate
KEGG compound C00109
Also called: 2-Ketobutyric acid; 2-Oxobutyric acid; 2-Oxobutyrate; 2-Oxobutanoic acid; alpha-Ketobutyric acid; alpha-Ketobutyrate

Properties
  Formula: C4H6O3
  Exact mass: 102.0317
  Mol weight: 102.09

Reactions
  L-Methionine + H2O <=> Methanethiol + Ammonia + 2-Oxobutanoate (R00654, EC 4.4.1.11)
  2-Oxobutanoate + Orthophosphate + Oxygen <=> Propanoyl phosphate + CO2 + Hydrogen peroxide (R00993, EC 1.2.3.-)
  2-Oxobutanoate + CO2 + NADH + H+ <=> D-erythro-3-Methylmalate + NAD+ (R00994, EC 1.1.1.85)
  Methyloxaloacetate <=> 2-Oxobutanoate + CO2 (R00995, EC 4.1.1.112)
  L-Threonine <=> 2-Oxobutanoate + Ammonia (R00996, EC 4.3.1.19)
  1-Aminocyclopropane-1-carboxylate + H2O <=> 2-Oxobutanoate + Ammonia (R00997, EC 3.5.99.7)
  (R)-2-Ethylmalate + CoA <=> Acetyl-CoA + H2O + 2-Oxobutanoate (R00998, EC 2.3.3.6)
  O-Succinyl-L-homoserine + H2O <=> 2-Oxobutanoate + Succinate + Ammonia (R00999, EC 2.5.1.48)
  2-Hydroxybutanoic acid + NAD+ <=> 2-Oxobutanoate + NADH + H+ (R01000, EC 1.1.1.27)
  L-Cystathionine + H2O <=> L-Cysteine + Ammonia + 2-Oxobutanoate (R01001, EC 4.4.1.1)
  2 Oxidized ferredoxin + 2-Oxobutanoate + CoA <=> 2 Reduced ferredoxin + Propanoyl-CoA + CO2 + 2 H+ (R01199, EC 1.2.7.1)
  L-Homocysteine + H2O <=> Hydrogen sulfide + Ammonia + 2-Oxobutanoate (R01283, EC 4.4.1.2)
  2-Oxobutanoate + 2-(alpha-Hydroxyethyl)thiamine diphosphate <=> (S)-2-Aceto-2-hydroxybutanoate + Thiamin diphosphate (R04673, EC 2.2.1.6)
  L-Selenomethionine + H2O <=> Methaneselenol + Ammonia + 2-Oxobutanoate (R04770, EC 4.4.1.1, 4.4.1.11)
  L-Selenocystathionine + H2O <=> L-Selenocysteine + Ammonia + 2-Oxobutanoate (R04930, EC 4.4.1.1)
  Glycolaldehyde + 2-Oxobutanoate + Alanine <=> Pyridoxine (R05840)
  2-Oxobutanoate + CoA <=> Propanoyl-CoA + Formate (R06987, EC 2.3.1.54)
  2-Aminobut-2-enoate + H2O <=> 2-Oxobutanoate + Ammonia (R08637)
  Pyruvate + 2-Oxobutanoate <=> (S)-2-Aceto-2-hydroxybutanoate + CO2 (R08648, EC 2.2.1.6)
  (S)-2-Aminobutanoate + 2-Oxoglutarate <=> 2-Oxobutanoate + L-Glutamate (R10991, EC 2.6.1.42)
  L-Alanine + 2-Oxobutanoate <=> Pyruvate + (S)-2-Aminobutanoate (R10992, EC 2.6.1.44)
  2-Oxobutanoate + Thiamin diphosphate <=> 2-(alpha-Hydroxypropyl)thiamine diphosphate + CO2 (R10996, EC 1.2.4.4)
  2-Iminobutanoate + H2O <=> 2-Oxobutanoate + Ammonia (R11098, EC 3.5.99.10, 4.3.1.19)

Pathways
  Glycine, serine and threonine metabolism (map00260)
  Cysteine and methionine metabolism (map00270)
  Valine, leucine and isoleucine biosynthesis (map00290)
  Propanoate metabolism (map00640)
  C5-Branched dibasic acid metabolism (map00660)
  Metabolic pathways (map01100)
  Biosynthesis of secondary metabolites (map01110)
  2-Oxocarboxylic acid metabolism (map01210)
  Biosynthesis of amino acids (map01230)

Modules
  Valine/isoleucine biosynthesis, pyruvate => valine / 2-oxobutanoate => isoleucine (M00019)
  Isoleucine biosynthesis, pyruvate => 2-oxobutanoate (M00535)
  Isoleucine biosynthesis, threonine => 2-oxobutanoate => isoleucine (M00570)

Classification
  Compounds with biological roles > Organic acids > Carboxylic acids > 2-Oxocarboxylic acids
  Lipids > FA  Fatty acyls > FA01 Fatty Acids and Conjugates > FA0106 Oxo fatty acids

Cross-references
  CAS: 600-18-0
  PubChem: 3409
  ChEBI: 16763 30831
  LIPIDMAPS: LMFA01060002
  KNApSAcK: C00019675
  PDB-CCD: 2KT[PDBj]
  J-GLOBAL: J2.726J
